Combination of lenalidomide and vitamin D enhances MOR202-mediated cytotoxicity of macrophages: It takes three to tango
Combination of lenalidomide and vitamin D enhances MOR202-mediated cytotoxicity of macrophages: It takes three to tango. Cindy Flamann, et al. Oncotarget. 2019 Jan 1;10(1):10-12. PMC6343758, F1

This reduced CYP27B1 expression can be overcome by lenalidomide, which significantly increases the expression of CYP27B1, leading to an increased conversion of 25D3 into bioactive 1,25D3. Increased 1,25D3 level promote CD38 target expression on MM cells and combination of lenalidomide and exogenously added 25D3 improves the efficacy of MOR202-mediated cytotoxicity of MAMs.
